Pathway figure: Control of ABA Signaling and Crosstalk with Other Hormones by the Selective Degradation of Pathway Components
Paper: Control of ABA Signaling and Crosstalk with Other Hormones by the Selective Degradation of Pathway Components. Agnieszka Sirko, et al. Int J Mol Sci. 2021 May;22(9):4638. PMC8125534, F4
Possible Homo sapiens genes, matched automatically to the figure's text: NBR1

Caption: Links of autophagy with ABA signaling in growth and stress responses. (a) Reciprocal regulations of TOR and ABA signaling pathways. Red lines mark the main regulation circuit, while the other TOR–ABA connections are marked by the black lines. (b) Links of ABA with elements of vesicular transport and an autophagy cargo receptor NBR1. For explanations and references, see the text.
